MNXR185225: reaction in the MetaNetX namespace

Reaction: pikromycin + 2 Oxidized-ferredoxins + H2O = 2 H(+) + 2 Reduced-ferredoxins + O2 + narbomycin
Mass and charge balanced.
Compounds:
- pikromycin (MNXM1364020; chebi:76800), C28H48NO8, charge 1, SMILES CC[C@H]1OC(=O)[C@H](C)C(=O)[C@H](C)[C@@H](O[C@@H]2O[C@H](C)C[C@H]([NH+](C)C)[C@H]2O)[C@@H](C)C[C@@H](C)C(=O)/C=C/[C@]1(C)O
- Oxidized-ferredoxins (MNXM588581; seedM:cpd27757), Fe2S2*8, charge 6, SMILES [*][*][Fe+3]1([*][*])S[Fe+3]([*][*])([*][*])S1
- H2O (WATER; mnx:WATER), H2O, charge 0, SMILES [H]O[H]
- H(+) (MNXM1; mnx:PROTON), H, charge 1, SMILES [H+]
- Reduced-ferredoxins (MNXM681091; seedM:cpd28082), Fe2S2*8, charge 5, SMILES [*][*][Fe+2]1([*][*])S[Fe+3]([*][*])([*][*])S1
- O2 (MNXM735438; chebi:15379), O2, charge 0, SMILES O=O
- narbomycin (MNXM739111; chebi:76801), C28H48NO7, charge 1, SMILES CC[C@H]1OC(=O)[C@H](C)C(=O)[C@H](C)[C@@H](O[C@@H]2O[C@H](C)C[C@H]([NH+](C)C)[C@H]2O)[C@@H](C)C[C@@H](C)C(=O)/C=C/[C@H]1C

The same reaction in each source database:
- ModelSEED rxn43550: O2 + 2 H+ + Narbomycin + 2 Reduced-ferredoxins = H2O + Pikromycin + 2 Oxidized-ferredoxins
